ARHGEF17-AS1 (Homo sapiens): relations recorded in Comparative Toxicogenomics Database

ARHGEF17-AS1 is affected by BKM120 [PMID 36139627]; gold molecular entity [PMID 34973136]; sotorasib [PMID 36139627]; trametinib [PMID 36139627].